Regulon: SahR regulon
Species: Caulobacter segnis ATCC 21756
Database: RegPrecise 3
Biological process: Methionine metabolism
Effector: S-adenosylhomocysteine
Regulator family: ArsR
Regulog: SahR - Caulobacterales
Regulator type: Transcription factor
Regulation mode: repressor
Size: 8 genes in 4 operons
Method: comparative genomics reconstruction; positions are relative to the first gene's start codon

Regulated operons:
- ahcY. Site: GCATAAGGATATCTTTATGC at -86 (score 5.8). Genes: ahcY (Cseg_0217): Adenosylhomocysteinase (EC 3.3.1.1).
- metF-Cseg_1281-metH2-metH. Site: ACATAAAGATATCTTTATGT at -1000 (score 6.9). Genes: metF (Cseg_1280): 5,10-methylenetetrahydrofolate reductase (EC 1.5.1.20); Cseg_1281: metallo-beta-lactamase superfamily protein; metH2 (Cseg_1282): 5-methyltetrahydrofolate--homocysteine methyltransferase (EC 2.1.1.13); metH (Cseg_1283): 5-methyltetrahydrofolate--homocysteine methyltransferase (EC 2.1.1.13).
- DUF1852-metE2. Site: ACATAAAGATATCCTTATGT at -362 (score 6.4). Genes: DUF1852 (Cseg_1811): Protein of unknown function DUF1852; metE2 (Cseg_1810): methionine synthase.
- metK. Site: GCATAAACATATCTTTATAT at -85 (score 6.6). Genes: metK (Cseg_0024): S-adenosylmethionine synthetase (EC 2.5.1.6).
